Reaction: ATP + Shikimate <-> ADP + Shikimate 3-phosphate (SABIO-RK)

Aspergillus nidulans: shikimate kinase (EC 2.7.1.71), aromA (P07547). Source: Biophysical and kinetic analysis of wild-type and site- directed mutants of the isolated and native dehydroquinate synthase domain of the AROM protein (PMID 15273308).
  - Shikimate + ATP => ADP + Shikimate 3-phosphate; rate law Sequential ordered multistep; recombinant; pH 7, 25 °C; Km(Shikimate) 2.23e-05 M, concentration(ATP) 0.0025 M, Km(ATP) 0.0048 ± 0.000342 M, concentration(Shikimate) 0.0001 M
Erwinia chrysanthemi: shikimate kinase (EC 2.7.1.71).
  - Shikimate + ATP => ADP + Shikimate 3-phosphate; recombinant; pH 7.2, 25 °C; concentration(Shikimate) 0.0001 to 0.0016 M, Km(Shikimate) 0.00013 ± 2e-05 M, Vmax 0.005017 ± 0.0001833 mol s^-1 g^-1, concentration(ATP) 0.005 M
  - ATP + Shikimate => ADP + Shikimate 3-phosphate; rate law Michaelis-Menten; recombinant; pH 7, 25 °C; kcat 35 s^-1, kcat/Km(Shikimate) 1.3e+05 M^-1 s^-1, concentration(Shikimate) 0 to 0.0016 M, concentration(ATP) 0.005 M, Km(Shikimate) 0.00031 M
  - ATP + Shikimate => ADP + Shikimate 3-phosphate; rate law Michaelis-Menten; recombinant; pH 7, 25 °C; Km(ATP) 0.00062 M, concentration(ATP) 0 to 0.005 M, concentration(Shikimate) 0.003 M, kcat 35 s^-1
Erwinia chrysanthemi: shikimate kinase (EC 2.7.1.71), aroL (P10880). Source: Biochemical and X-ray crystallographic studies on shikimate kinase: the important structural role of the P-loop lysine (PMID 11369852).
  - Shikimate + ATP => Shikimate 3-phosphate + ADP
  - ATP + Shikimate => ADP + Shikimate 3-phosphate
  - Shikimate + ATP => ADP + Shikimate 3-phosphate
  - ATP + Shikimate => Shikimate 3-phosphate + ADP
  - Shikimate 3-phosphate + ADP => Shikimate + ATP
  - Shikimate + ATP => ADP + Shikimate 3-phosphate; inhibited by 2,4,6-Trinitrobenzenesulfonic acid
  values for wildtype, pH 7.0, 25.0 °C: Km(Shikimate) 0.00031 M, Km(ATP) 0.00062 M, kcat(Shikimate) 35 s^-1, kcat(ATP) 35 s^-1, kcat/Km(Shikimate) 1.3e+05 M^-1 s^-1
  values for mutant C162S, pH 7.0, 25.0 °C: Km(Shikimate) 0.00028 M, Km(ATP) 0.00067 M, kcat(Shikimate) 40 s^-1, kcat(ATP) 40 s^-1, kcat/Km(Shikimate) 1.6e+05 M^-1 s^-1
  values for mutant C13S, pH 7.0, 25.0 °C: Km(Shikimate) 7.5e-05 M, Km(ATP) 0.000235 M, kcat(Shikimate) 23 s^-1, kcat(ATP) 23 s^-1, kcat/Km(Shikimate) 3.4e+05 M^-1 s^-1
Erwinia chrysanthemi: shikimate kinase (EC 2.7.1.71), aroL (P10880). Source: Effects of salts on the function and conformational stability of shikimate kinase (PMID 12758146).
  - Shikimate + ATP => ADP + Shikimate 3-phosphate; recombinant; pH 7.2, 25 °C; Vmax 0.0058 ± 0.0001667 mol s^-1 g^-1, concentration(ATP) 0.0001 to 0.005 M, concentration(Shikimate) 0.003 M, Km(ATP) 0.00027 ± 2e-05 M
  - Shikimate + ATP => Shikimate 3-phosphate + ADP; inhibited by NaCl; rate law Inhibition; recombinant; pH 7.2, 25 °C; Km(ATP) 0.00059 ± 7e-05 M, Vmax 0.006117 ± 0.00025 mol s^-1 g^-1, concentration(ATP) 0.0001 to 0.005 M, concentration(Shikimate) 0.003 M, concentration(NaCl) 0.25 M
  - Shikimate + ATP => ADP + Shikimate 3-phosphate; inhibited by NaCl; rate law Inhibition; recombinant; pH 7.2, 25 °C; concentration(ATP) 0.005 M, concentration(NaCl) 0.25 M, concentration(Shikimate) 0.0001 to 0.0016 M, Vmax 0.003667 ± 6.667e-05 mol s^-1 g^-1, Km(Shikimate) 0.0002 ± 1e-05 M
  - Shikimate + ATP => ADP + Shikimate 3-phosphate; inhibited by NaCl; rate law Inhibition; recombinant; pH 7.2, 25 °C; concentration(NaCl) 0.5 M, concentration(ATP) 0.0001 to 0.005 M, Vmax 0.003517 ± 0.0002167 mol s^-1 g^-1, concentration(Shikimate) 0.003 M, Km(ATP) 0.00067 ± 0.00011 M
  - Shikimate + ATP => ADP + Shikimate 3-phosphate; inhibited by NaCl; rate law Inhibition; recombinant; pH 7.2, 25 °C; concentration(Shikimate) 0.0001 to 0.0016 M, Vmax 0.002917 ± 0.0001 mol s^-1 g^-1, Km(Shikimate) 0.00025 ± 4e-05 M, concentration(NaCl) 0.5 M, concentration(ATP) 0.005 M
  - Shikimate + ATP => Shikimate 3-phosphate + ADP; inhibited by Sodium sulfate; rate law Inhibition; recombinant; pH 7.2, 25 °C; concentration(Shikimate) 0.003 M, Km(ATP) 0.00195 ± 0.00027 M, Vmax 0.004367 ± 0.00025 mol s^-1 g^-1, concentration(Sodium sulfate) 0.083 M, concentration(ATP) 0.0001 to 0.005 M
  - ATP + Shikimate => ADP + Shikimate 3-phosphate; inhibited by Sodium sulfate; rate law Inhibition; recombinant; pH 7.2, 25 °C; Km(Shikimate) 0.00011 ± 2e-05 M, Vmax 0.0033 ± 0.0001167 mol s^-1 g^-1, concentration(ATP) 0.005 M, concentration(Sodium sulfate) 0.083 M, concentration(Shikimate) 0.0001 to 0.0016 M
  - Shikimate + ATP => ADP + Shikimate 3-phosphate; inhibited by Sodium sulfate; rate law Inhibition; recombinant; pH 7.2, 25 °C; concentration(ATP) 0.0001 to 0.005 M, Km(ATP) 0.00213 ± 0.00052 M, concentration(Sodium sulfate) 0.17 M, concentration(Shikimate) 0.003 M, Vmax 0.00295 ± 0.0003 mol s^-1 g^-1
  - ATP + Shikimate => ADP + Shikimate 3-phosphate; inhibited by Sodium sulfate; rate law Inhibition; recombinant; pH 7.2, 25 °C; concentration(Shikimate) 0.0001 to 0.0016 M, Km(Shikimate) 0.00018 ± 4e-05 M, concentration(ATP) 0.005 M, concentration(Sodium sulfate) 0.17 M, Vmax 0.002067 ± 0.0001 mol s^-1 g^-1
  - Shikimate + ATP => ADP + Shikimate 3-phosphate
  - ATP + Shikimate => Shikimate 3-phosphate + ADP
  - Shikimate + ATP => Shikimate 3-phosphate + ADP; inhibited by NaCl; rate law Inhibition; recombinant; pH 7.6, 20 °C; Ki(NaCl) 0.12 M, concentration(NaCl) 1 M, Kd(Shikimate) 0.00473 ± 0.0003 M
  - Shikimate + ATP => Shikimate 3-phosphate + ADP; inhibited by NaCl
  - ATP + Shikimate => Shikimate 3-phosphate + ADP; inhibited by Sodium sulfate
  - ATP + Shikimate => ADP + Shikimate 3-phosphate; inhibited by NaCl, Urea
  - ATP + Shikimate => Shikimate 3-phosphate + ADP; inhibited by Urea, NaCl
  - ATP + Shikimate => Shikimate 3-phosphate + ADP; inhibited by Urea, Sodium sulfate
  - Shikimate + ATP => ADP + Shikimate 3-phosphate; inhibited by Sodium sulfate, Urea
  - ATP + Shikimate => ADP + Shikimate 3-phosphate
  - Shikimate + ATP => ADP + Shikimate 3-phosphate; inhibited by NaCl
  - Shikimate + ATP => ADP + Shikimate 3-phosphate; inhibited by Sodium sulfate
  - ATP + Shikimate => Shikimate 3-phosphate + ADP; inhibited by NaCl
  - ATP + Shikimate => ADP + Shikimate 3-phosphate; inhibited by Sodium sulfate
Escherichia coli: shikimate kinase (EC 2.7.1.71), aroL (P0A6E1). Source: Purification and properties of shikimate kinase II from Escherichia coli K-12 (PMID 3001029).
  - ATP + Shikimate => ADP + Shikimate 3-phosphate; recombinant; pH 7.5; Km(Shikimate) 0.0002 M, concentration(ATP) 0.005 M, concentration(Shikimate) 0.001 M, Km(ATP) 0.00016 M
Helicobacter pylori: shikimate kinase (EC 2.7.1.71), aroK (P56073). Source: Structural basis for shikimate-binding specificity of Helicobacter pylori shikimate kinase (PMID 16291688).
  - ATP + Shikimate => ADP + Shikimate 3-phosphate; rate law Michaelis-Menten; recombinant; pH 7.5, 25 °C; Km(Shikimate) 6e-05 ± 8e-06 M, Vmax 0.0003667 ± 1.667e-05 mol s^-1 g^-1, concentration(Shikimate) 5e-06 to 0.0016 M, concentration(ATP) 0.0025 M
  - ATP + Shikimate => Shikimate 3-phosphate + ADP; rate law Michaelis-Menten; recombinant; pH 7.5, 25 °C; Km(ATP) 0.000101 ± 1.7e-05 M, concentration(ATP) 1e-06 to 0.0025 M, Vmax 0.0004333 ± 1.667e-05 mol s^-1 g^-1, concentration(Shikimate) 0.0016 M
Helicobacter pylori: shikimate kinase (EC 2.7.1.71), Q5GA17. Source: Discovery of Helicobacter pylori shikimate kinase inhibitors: bioassay and molecular modeling (PMID 17098431).
  - Shikimate + ATP => ADP + Shikimate 3-phosphate; inhibited by 3-Methoxy-4-{[2-({2-methoxy-4-[(4-oxo-2-thioxo-1,3-thiazolidin-5-ylidene)methyl]phenoxy}methyl)benzyl]oxy}benzaldehyde
  - Shikimate + ATP => Shikimate 3-phosphate + ADP; inhibited by 5-Bromo-2-(5-{[1-(3,4-dichlorophenyl)-3,5-dioxo-4-pyrazolidinylidene]methyl}-2-furyl)benzoic acid
  - Shikimate + ATP => ADP + Shikimate 3-phosphate; inhibited by 3-Methoxy-4-{[2-({2-methoxy-4-[(4-oxo-2-thioxo-1,3-thiazolidin-5-ylidene)methyl]phenoxy}methyl)benzyl]oxy}benzaldehyde; rate law Noncompetitive inhibition; recombinant; pH 8, 25 °C; Ki(Shikimate) 1.067e-05 M, concentration(ATP) 0.002 M, concentration(Shikimate) 6.25e-05 to 0.001 M, Ki(3-Methoxy-4-{[2-({2-methoxy-4-[(4-oxo-2-thioxo-1,3-thiazolidin-5-ylidene)methyl]phenoxy}methyl)benzyl]oxy}benzaldehyde) 9.48e-06 M, concentration(3-Methoxy-4-{[2-({2-methoxy-4-[(4-oxo-2-thioxo-1,3-thiazolidin-5-ylidene)methyl]phenoxy}methyl)benzyl]oxy}benzaldehyde) 0 to 1e-05 M
  - ATP + Shikimate => ADP + Shikimate 3-phosphate; inhibited by 5-Bromo-2-(5-{[1-(3,4-dichlorophenyl)-3,5-dioxo-4-pyrazolidinylidene]methyl}-2-furyl)benzoic acid; rate law Competitive inhibition; recombinant; pH 8, 25 °C; concentration(ATP) 0.002 M, concentration(Shikimate) 6.25e-05 to 0.001 M, concentration(5-Bromo-2-(5-{[1-(3,4-dichlorophenyl)-3,5-dioxo-4-pyrazolidinylidene]methyl}-2-furyl)benzoic acid) 0 to 1e-05 M, Ki(5-Bromo-2-(5-{[1-(3,4-dichlorophenyl)-3,5-dioxo-4-pyrazolidinylidene]methyl}-2-furyl)benzoic acid) 2.19e-06 M
  - ATP + Shikimate => Shikimate 3-phosphate + ADP; inhibited by 3-Methoxy-4-{[2-({2-methoxy-4-[(4-oxo-2-thioxo-1,3-thiazolidin-5-ylidene)methyl]phenoxy}methyl)benzyl]oxy}benzaldehyde; rate law Noncompetitive inhibition; recombinant; pH 8, 25 °C; concentration(Shikimate) 0.002 M, Ki(ATP) 7.18e-06 M, Ki(3-Methoxy-4-{[2-({2-methoxy-4-[(4-oxo-2-thioxo-1,3-thiazolidin-5-ylidene)methyl]phenoxy}methyl)benzyl]oxy}benzaldehyde) 9.48e-06 M, concentration(ATP) 6.25e-05 to 0.001 M, concentration(3-Methoxy-4-{[2-({2-methoxy-4-[(4-oxo-2-thioxo-1,3-thiazolidin-5-ylidene)methyl]phenoxy}methyl)benzyl]oxy}benzaldehyde) 0 to 1e-05 M
  - Shikimate + ATP => Shikimate 3-phosphate + ADP; inhibited by 5-Bromo-2-(5-{[1-(3,4-dichlorophenyl)-3,5-dioxo-4-pyrazolidinylidene]methyl}-2-furyl)benzoic acid; rate law Noncompetitive inhibition; recombinant; pH 8, 25 °C; Ki(ATP) 7.92e-06 M, concentration(ATP) 6.25e-05 to 0.001 M, concentration(Shikimate) 0.002 M, concentration(5-Bromo-2-(5-{[1-(3,4-dichlorophenyl)-3,5-dioxo-4-pyrazolidinylidene]methyl}-2-furyl)benzoic acid) 0 to 1e-05 M, Ki(5-Bromo-2-(5-{[1-(3,4-dichlorophenyl)-3,5-dioxo-4-pyrazolidinylidene]methyl}-2-furyl)benzoic acid) 2.19e-06 M
Methanocaldococcus jannaschii: shikimate kinase (EC 2.7.1.71).
  - ATP + Shikimate => ADP + Shikimate 3-phosphate; rate law Ping Pong Bi Bi; recombinant; pH 8, 37 °C; Km(ATP) 4.8e-05 ± 4e-06 M, concentration(ATP) 1.4e-05 to 0.00035 M, Km(Shikimate) 0.000414 ± 3.3e-05 M, concentration(Shikimate) 0.0001 to 0.005 M, concentration(unknown compound) 0.0002 to 0.02 mg/ml, kcat 57 ± 2 s^-1
Mycobacterium tuberculosis: shikimate kinase (EC 2.7.1.71), aroK (P9WPY3). Source: Crystal structure of shikimate kinase from Mycobacterium tuberculosis reveals the dynamic role of the LID domain in catalysis (PMID 12054870).
  - Shikimate + ATP => Shikimate 3-phosphate + ADP; pH 7.7, 25 °C; concentration(unknown compound) 0.001 mg/ml, kcat/Km(Shikimate) 1.1e+05 M^-1 s^-1, kcat 44 ± 2 s^-1, Km(Shikimate) 0.00041 ± 2e-05 M, Ki(Shikimate) 0.00044 ± 2e-05 M, kcat/Km(ATP) 5.3e+05 M^-1 s^-1, Km(ATP) 8.3e-05 ± 4e-06 M, concentration(Shikimate) 0.0002 to 0.0024 M, concentration(ATP) 5.3e-05 to 0.0006 M, Kd(ATP) 8.9e-05 ± 3e-06 M